Heme O biosynthesis in Ectopseudomonas mendocina (strain ymp) (Pseudomonas mendocina)

Class: Porphyrin-containing compound metabolism

Sub-pathway: heme O from protoheme
Step 1 of 1: Protoheme IX farnesyltransferase, gene cyoE (Pmen_0150), UniProt A4XNK8, EC 2.5.1.141
  heme b + (2E,6E)-farnesyl diphosphate + H2O = Fe(II)-heme o + diphosphate [RHEA:28070]
  Location: Cell inner membrane; Multi-pass membrane protein
  Function: Converts heme B (protoheme IX) to heme O by substitution of the vinyl group on carbon 2 of heme B porphyrin ring with a hydroxyethyl farnesyl side group.
  Evidence for the pathway: by sequence model
